SynGO synapse annotation of Tamalin
GO-CAM causal activity model. Organism: Mus musculus.
Rationale: Figure 7: Tamalin knockdown did not have any effect on the surface expression of GluA1-containing receptors. Chemically induced mGluR-mediated AMPAR endocytosis was disrupted after shRNA knockdown of Tamalin, rescued by WT Tamalin but not by mutated Tamalin where its S-SCAM (gene MAGI2) interaction site was disabled.. Experimental description: M&M: "Dissociated primary hippocampal neuron cultures were prepared from C57BL/6 P0 mouse pups of both sexes as described previously with minor changes" antibody: anti-tamalin antibody from Rockland Immunochemicals (USA) Full-length mouse tamalin was obtained from Shigetada Nakanishi (Osaka Bioscience Institute, Japan) "We first identified a highly effective shRNA to tamalin (shTam) that robustly reduced the endogenous tamalin levels in dissociated neuron cultures when assessed by immunocytochemistry and Western blotting. The shRNA against tamalin (shTam) was cloned in a multipromoter vector under the control of the H1 promoter targeting the tamalin sequence GCATCTATGACACACTGGAGT" Nucleotide BLAST confirms this is GenBank accession NM_019518 (which matches the annotated uniprot accession)
Gene products: Tamalin

Annotated activities:
1. activity of Tamalin [RNAi, cell-based assay, confocal microscopy: PMID 32376687]
   part of: regulation of postsynaptic neurotransmitter receptor internalization (occurs in glutamatergic synapse (part of hippocampal formation)) [PMID 32376687]